Automatic matches of the figure's words to Homo sapiens gene names (unchecked): RHEB, VV, EIF4E

Caption: The many activating and inhibitory mechanisms that are used by DNA viruses to maintain mTOR complex 1 (mTORC1) activity and cap-dependent translation are summarized. However, it should be noted that these effects might also provide many other physiological changes in the cell that can benefit a productive viral infection and contribute to viral pathogenesis. 4E-BP, eIF4E binding protein; AD, adenovirus; eIF, eukaryotic elongation factor; HCMV, human cytomegalovirus; HPV, human papillomavirus; HSV, herpes simplex virus; Mnk1, mitogen-activated protein kinase-interacting kinase 1; mTOR, mammalian target of rapamycin; MV, myxoma virus; PDK1, phosphoinositide-dependent protein kinase 1; PI3K, phosphatidylinositol 3′ kinase; PP2A, protein phosphatase 2A; S6, ribosomal protein S6; S6K, p70S6 kinase; ST, small tumour antigen; SV, simian virus 40; TSC, tuberous sclerosis complex; VV, vaccinia virus.
Paper: The TORrid affairs of viruses: effects of mammalian DNA viruses on the PI3K–Akt–mTOR signalling pathway. Nicholas J. Buchkovich, et al. Nat Rev Microbiol. ;6(4):266-275. PMC2597498, F4
Pathway figure: TORrid affairs of viruses: effects of mammalian DNA viruses on the PI3K–Akt–mTOR signalling pathway
